A KEGG ortholog group

Name of this ortholog: microtubule-associated protein 70
KEGG ortholog K27854
Symbol: MAP70

## Genes in model organisms
* Arabidopsis thaliana (thale cress): MAP70-4, MAP70-2, MAP70-1, MAP70-3, MAP70-5
* Oryza sativa japonica (Japanese rice): AtMAP70-2, AtMAP70-3, AtMAP70-1
